Organism: Homo sapiens

Regulation collected from pathway and interaction resources:
AR (Androgen receptor) regulates transcription of [this gene product] [HTRIdb; PMID 20610535]

Intercellular roles and location: intracellular, transmembrane, transmembrane predicted

Target: PLD3
Identifier: Q8IV08
Protein name: 5'-3' exonuclease PLD3